Dolichol-phosphate mannosyltransferase (DPM1, YPR183W, UniProt P14020); also called Dolichol-phosphate mannose synthase, DPM synthase, Dolichyl-phosphate beta-D-mannosyltransferase, Mannose-P-dolichol synthase, MPD synthase

Organism: Saccharomyces cerevisiae S288C
EC: 2.4.1.83
Location: Endoplasmic reticulum membrane; Single-pass type IV membrane protein
General function: Cell wall/membrane/envelope biogenesis
Specific function: Transfers mannose from GDP-mannose to dolichol monophosphate to form dolichol phosphate mannose (Dol-P-Man) which is the mannosyl donor in pathways leading to N-glycosylation, glycosyl phosphatidylinositol membrane anchoring, and O- mannosylation of proteins

Pathways:
N-Glycan biosynthesis (PW002501); N-Glycan biosynthesis (ec00510)

Reactions:
Guanosine diphosphate mannose + Dolichol phosphate => Guanosine diphosphate + dolichyl β-D-mannosyl phosphate
dolichyl phosphate + Guanosine diphosphate mannose => Guanosine diphosphate + dolichyl D-mannosyl phosphate

Metabolites:
Guanosine diphosphate mannose; Guanosine diphosphate; Dolichol phosphate; Dolichol-20; dolichyl D-mannosyl phosphate; dolichyl phosphate; dolichyl β-D-mannosyl phosphate

References:
PMID 3053713, PMID 9169875, PMID 14562095, PMID 14562106, PMID 15657391, PMID 15548536